Text mining of the figure suggests these Homo sapiens genes: EGFR, BMF, FOXO6, SOX2

Caption: In untreated cells, mutant EGFR drives cell survival by activating downstream signaling pathways, including PI3K and MAPK, which inhibit apoptosis through transcriptional and post-transcriptional effects on BH3-domain proteins, including pro-apoptotic BIM and BMF. In most cells (red lines), erlotinib treatment results in EGFR inhibition, inhibition of downstream signaling and increased pro-apoptotic proteins, leading to apoptosis. The high SOX2 induced by erlotinib through activation of FOXO6 in some cells (blue lines) counteracts the pro-apoptotic effects of EGFR inhibition, sufficiently decreasing the levels of BIM and BMF to delay the apoptotic response.DOI: http://dx.doi.org/10.7554/eLife.06132.045
Paper: Inhibition of mutant EGFR in lung cancer cells triggers SOX2-FOXO6-dependent survival pathways. S Michael Rothenberg, et al. eLife. 2015;4:e06132. PMC4384750, F9
Pathway figure: Model of SOX2 feedback signaling pathway
